Organism: Homo sapiens
Source: UniProt keyword, keyword

Members (18):
AR, CYP21A2, ESR1, ESR2, NR3C1, NR3C2, PAQR5, PAQR6, PAQR7, PAQR8, PAQR9, PDIA2, PGR, PGRMC1, PGRMC2, SERPINA6, SHBG, SULT1E1

Category: Steroid-binding